Cebpz: innate immunity interactions
Curated in InnateDB. Organism: Mus musculus.

- Eed physically associates with Cebpz (physical association). coimmunoprecipitation, stem cell, embryo, PMID 24457600